Pathway: (R)-pantothenate biosynthesis
Organism: Paraburkholderia phytofirmans (strain DSM 17436 / LMG 22146 / PsJN) (Burkholderia phytofirmans)

Class: Cofactor biosynthesis

Sub-pathway: (R)-pantoate from 3-methyl-2-oxobutanoate
Step 1 of 2: 3-methyl-2-oxobutanoate hydroxymethyltransferase, gene panB (Bphyt_0741), UniProt B2SXC3, EC 2.1.2.11
  (6R)-5,10-methylene-5,6,7,8-tetrahydrofolate + 3-methyl-2-oxobutanoate + H2O = 2-dehydropantoate + (6S)-5,6,7,8-tetrahydrofolate [RHEA:11824]
  Cofactors: Mg(2+)
  Location: Cytoplasm
  Evidence for the pathway: by sequence model

Sub-pathway: beta-alanine from L-aspartate
Step 1 of 1: Aspartate 1-decarboxylase, gene panD (Bphyt_1009), UniProt B2T171, EC 4.1.1.11
  L-aspartate + H(+) = beta-alanine + CO2 [RHEA:19497]
  Cofactors: pyruvate
  Location: Cytoplasm
  Function: Catalyzes the pyruvoyl-dependent decarboxylation of aspartate to produce beta-alanine.
  Evidence for the pathway: by sequence model

Sub-pathway: (R)-pantothenate from (R)-pantoate and beta-alanine
Step 1 of 1: Pantothenate synthetase, gene panC (Bphyt_1010), UniProt B2T172, EC 6.3.2.1
  (R)-pantoate + beta-alanine + ATP = (R)-pantothenate + AMP + diphosphate + H(+) [RHEA:10912]
  Location: Cytoplasm
  Function: Catalyzes the condensation of pantoate with beta-alanine in an ATP-dependent reaction via a pantoyl-adenylate intermediate.
  Evidence for the pathway: by sequence model
